# ERO1-like protein beta
KEGG ortholog K10976
Symbol: ERO1LB
EC: 1.8.4.-

[Pathways]
Protein processing in endoplasmic reticulum (map04141)

[Genes in model organisms]
Homo sapiens (human): ERO1B
Mus musculus (house mouse): Ero1b
Saccharomyces cerevisiae (budding yeast): ERO1
Rattus norvegicus (rat): Ero1b
Danio rerio (zebrafish): ero1b
Schizosaccharomyces pombe (fission yeast): ero12

[References]
Sevier CS and Kaiser CA. Ero1 and redox homeostasis in the endoplasmic reticulum. Biochim Biophys Acta 1783:549-56 (2008) PMID:18191641
